Relations of Homo sapiens CHKB in HumanCyc, through Pathway Commons
Pathway Commons derived these pairs by rule from the database's reactions. Any PMIDs belong to those reactions, and may not test the pair.

CHKB catalyses a step that follows the step catalysed by ACHE; BCHE; ENPP2 [PMID 12176993]; FAAH [PMID 9122178, 9822713, 11044454, 17015445, 19915674, 19926788]; FAAH2 [PMID 17015445]; NAAA [PMID 10431820, 22040171]; PLD1 [PMID 8530346, 9140189, 9582313, 9761774, 9973503, 10224668 and 5 more]; PLD2 [PMID 8530346, 9140189, 9395408, 9582313, 9761774, 9973503 and 5 more]; PLD3 [PMID 8530346, 9140189, 9761774, 9973503, 10224668, 15294978 and 3 more]; PLD4 [PMID 8530346, 9140189, 9761774, 9973503, 10224668, 15294978 and 3 more]; PLD6 [PMID 8530346, 9140189, 9761774, 17007874, 19915674]; PTDSS1 [PMID 9642289, 17007874, 19014349, 19915674]; PTDSS2 [PMID 9642289, 11044454, 19014349, 19915674]; SLC44A1 [PMID 10677542, 11068039, 11698453, 14973250, 15715662, 17007874 and 1 more]; SLC5A7 [PMID 11027560, 11068039, 12675135, 17007874, 19915674].